Sarma2012 - Interaction topologies of MAPK cascade (M4_K2_USEQ) (BioModels BIOMD0000000430)

Organism: cellular organisms
Publication: PMID 22748295
Annotated as: GO:0000165

Sarma2012 - Interaction topologies of MAPK cascade (M4_K2_USEQ)
The paper presents the various interaction topologies between the kinases and phosphatases of MAPK cascade. They are represented as M1, M2, M3 and M4. The kinases of the cascades are MKKK, MKK and MK, and Phos1, Phos2 and Phos3 are phosphatases of the system. All three kinases in a M1 type network have specific phosphatases Phos1, Phos2 and Phos3 for the dephosphorylation process. In a M2 type system, kinases MKKK and MKK are dephosphorylated by Phos1 and MK is dephosphorylated by Phos2. The architecture of system like M3 is such that MKKK gets dephosphorylated by Phos1, whereas Phos2 dephosphorylates both MKK and MK. Finally, the MAPK cascade exhibiting more complex design of interaction such as M4 is such that MKKK and MKK are dephosphorylated by Phos1 whereas MKK and MK are dephosphorylated by Phos2. In addition, as it is plausible that the kinases can sequester their respective phosphatases by binding to them, this is considered in the design of the systems (PSEQ-sequestrated system; USEQ-Unsequestrated system). The robustness of different interaction designs of the systems is checked, considering both MichaelisMenten type kinetics (K1) and elementary mass action kinetics (K2). In the living systems, the MAPK cascade transmit both short and long duration signals where short duration signals trigger proliferation and long duration signals trigger cell differentiation. These signal variants are considered to interpret the systems behaviour. It is also tested how the robustness and signal response behaviour of K2 models are affected when K2 assumes quasi steady state (QSS). The combinations of the above variants resulted in 40 models (MODEL1204280001-40). All these 40 models are available from BioModels Database .
Models that correspond to type M4 with mass-action kinetics K2, in four condition 1) USEQ [ MODEL1204280020 - M4_K2_USEQ], 2) PSEQ [ MODEL1204280024 - M4_K2_PSEQ], 3) QSS_USEQ [ MODEL1204280036 - M4_K2_QSS_USEQ] and 4) QSS_PSEQ [ MODEL1204280040 - M4_K2_QSS_PSEQ] are available from the curated branch. The remaining 36 models can be accessed from the non-curated branch.
This model [ MODEL1204280020 - M4_K2_USEQ] correspond to type M4 with mass-action kinetics K2, in USEQ (Unsequestrated ) condition.
This model is described in the article:
Different designs of kinase-phosphatase interactions and phosphatase sequestration shapes the robustness and signal flow in the MAPK cascade.
Sarma U, Ghosh I.
BMC Syst Biol. 2012 Jul 2;6(1):82.
Abstract:
BACKGROUND: The three layer mitogen activated protein kinase (MAPK) signaling cascade exhibits different designs of interactions between its kinases and phosphatases. While the sequential interactions between the three kinases of the cascade are tightly preserved, the phosphatases of the cascade, such as MKP3 and PP2A, exhibit relatively diverse interactions with their substrate kinases. Additionally, the kinases of the MAPK cascade can also sequester their phosphatases. Thus, each topologically distinct interaction design of kinases and phosphatases could exhibit unique signal processing characteristics, and the presence of phosphatase sequestration may lead to further fine tuning of the propagated signal.
RESULTS: We have built four models of the MAPK cascade, each model with identical kinase-kinase interactions but unique kinases-phosphatases interactions. Our simulations unravelled that MAPK cascade's robustness to external perturbations is a function of nature of interaction between its kinases and phosphatases. The cascade's output robustness was enhanced when phosphatases were sequestrated by their target kinases. We uncovered a novel implicit/hidden negative feedback loop from the phosphatase MKP3 to its upstream kinase Raf-1, in a cascade resembling the B cell MAPK cascade. Notably, strength of the feedback loop was reciprocal to the strength of phosphatases' sequestration and stronger sequestration abolished the feedback loop completely. An experimental method to verify the presence of the feedback loop is also proposed. We further showed, when the models were activated by transient signal, memory (total time taken by the cascade output to reach its unstimulated level after removal of signal) of a cascade was determined by the specific designs of interaction among its kinases and phosphatases.
CONCLUSIONS: Differences in interaction designs among the kinases and phosphatases can differentially shape the robustness and signal response behaviour of the MAPK cascade and phosphatase sequestration dramatically enhances the robustness to perturbations in each of the cascade. An implicit negative feedback loop was uncovered from our analysis and we found that strength of the negative feedback loop is reciprocally related to the strength of phosphatase sequestration. Duration of output phosphorylation in response to a transient signal was also found to be determined by the individual cascade's kinase-phosphatase interaction design.

Compartments: compartment (size 1) GO:0005623

Species
- MK: symbol species_1; initial 1200; UniProt P27361 MAPK3
- MKK-PP: symbol species_2; initial 0; UniProt Q02750 MAP2K1; KEGG C00562
- MK_MKK-PP: symbol species_3; initial 0; UniProt P27361 MAPK3; UniProt Q02750 MAP2K1; KEGG C00562
- MK-P: symbol species_4; initial 0; UniProt P27361 MAPK3; KEGG C00562
- MK-P_MKK-PP: symbol species_5; initial 0; UniProt P27361 MAPK3; UniProt Q02750 MAP2K1; KEGG C00562
- MK-PP: symbol species_6; initial 0; UniProt P27361 MAPK3; KEGG C00562
- MKK: symbol species_7; initial 1200; UniProt Q02750 MAP2K1
- MKKK-P: symbol species_8; initial 0; UniProt P04049 RAF1; KEGG C00562
- MKK_MKKK-P: symbol species_9; initial 0; UniProt Q02750 MAP2K1; UniProt P27361 MAPK3; KEGG C00562
- MKK-P: symbol species_10; initial 0; UniProt Q02750 MAP2K1; KEGG C00562
- MKK-P_MKKK-P: symbol species_11; initial 0; UniProt P04049 RAF1; UniProt Q02750 MAP2K1; KEGG C00562
- MKK-PP_P2: symbol species_12; initial 0; UniProt Q02750 MAP2K1; UniProt P51452 DUSP3; KEGG C00562
- P2: symbol species_13; initial 200; UniProt P51452 DUSP3
- MKK-P_P2: symbol species_14; initial 0; UniProt Q02750 MAP2K1; UniProt P51452 DUSP3; KEGG C00562
- MKK_P2: symbol species_15; initial 0; UniProt Q02750 MAP2K1; UniProt P51452 DUSP3
- MKKK: symbol species_16; initial 300; UniProt P04049 RAF1
- MKKK_Sig: symbol species_17; initial 0; UniProt P61225 RAP2B; UniProt P04049 RAF1
- Sig: symbol species_18; initial 10; UniProt P61225 RAP2B
- MKKK-P_P1: symbol species_19; initial 0; UniProt P04049 RAF1; KEGG C00562
- P1: symbol species_20; initial 100; UniProt P51452 DUSP3
- MK-PP_P2: symbol species_21; initial 0; UniProt P27361 MAPK3; UniProt P51452 DUSP3; KEGG C00562
- MK-P_P2: symbol species_22; initial 0; UniProt P27361 MAPK3; UniProt P51452 DUSP3
- MK_P2: symbol species_23; initial 0; UniProt P27361 MAPK3; UniProt P51452 DUSP3; KEGG C00562
- MKK-PP_P1: symbol species_24; initial 0; UniProt Q02750 MAP2K1; UniProt P51452 DUSP3; KEGG C00562
- MKK-P_P1: symbol species_25; initial 0; UniProt P51452 DUSP3; UniProt Q02750 MAP2K1; KEGG C00562
- MKK_P1: symbol species_26; initial 0; UniProt Q02750 MAP2K1; UniProt P51452 DUSP3; KEGG C00562
- MKKK_P1: symbol species_27; initial 0; UniProt P04049 RAF1; UniProt P51452 DUSP3; KEGG C00562

Reactions
1. 15: MK + MKK-PP <=> MK_MKK-PP
   modifiers: MK, MKK-PP, MK_MKK-PP
   rate = compartment_1 * (k1 * species_1 * species_2 - k2 * species_3)
   with k1 = 0.02, k2 = 1
   GO:0006461
2. 16: MK_MKK-PP => MK-P + MKK-PP
   modifier: MK_MKK-PP
   rate = compartment_1 * k1 * species_3
   with k1 = 0.01
   GO:0043241, GO:0016310
3. 17: MK-P + MKK-PP <=> MK-P_MKK-PP
   modifiers: MK-P, MKK-PP, MK-P_MKK-PP
   rate = compartment_1 * (k1 * species_4 * species_2 - k2 * species_5)
   with k1 = 0.032, k2 = 1
   GO:0006461
4. 18: MK-P_MKK-PP => MK-PP + MKK-PP
   modifier: MK-P_MKK-PP
   rate = compartment_1 * k1 * species_5
   with k1 = 15
   GO:0043241, GO:0016310
5. 19: MK-PP + P2 <=> MK-PP_P2
   modifiers: MK-PP, P2, MK-PP_P2
   rate = compartment_1 * (k1 * species_6 * species_13 - k2 * species_21)
   with k1 = 0.045, k2 = 1
   GO:0006461
6. 20: MK-PP_P2 => MK-P + P2
   modifier: MK-PP_P2
   rate = compartment_1 * k1 * species_21
   with k1 = 0.092
   GO:0043241, GO:0016311
7. 21: MK-P + P2 <=> MK-P_P2
   modifiers: MK-P, P2, MK-P_P2
   rate = compartment_1 * (k1 * species_4 * species_13 - k2 * species_22)
   with k1 = 0.01, k2 = 1
   GO:0006461
8. 22: MK-P_P2 => MK + P2
   modifier: MK-P_P2
   rate = compartment_1 * k1 * species_22
   with k1 = 0.086
   GO:0043241, GO:0016311
9. 23: MK_P2 <=> MK + P2
   modifiers: MK_P2, MK, P2
   rate = compartment_1 * (k1 * species_23 - k2 * species_1 * species_13)
   with k1 = 0, k2 = 0
   GO:0043241
10. 6: MKK + MKKK-P <=> MKK_MKKK-P
   modifiers: MKK, MKKK-P, MKK_MKKK-P
   rate = compartment_1 * (k1 * species_7 * species_8 - k2 * species_9)
   with k1 = 0.02, k2 = 1
   GO:0006461
11. 7: MKK_MKKK-P => MKK-P + MKKK-P
   modifier: MKK_MKKK-P
   rate = compartment_1 * k1 * species_9
   with k1 = 0.01
   GO:0043241, GO:0016310
12. 8: MKK-P + MKKK-P <=> MKK-P_MKKK-P
   modifiers: MKK-P, MKKK-P, MKK-P_MKKK-P
   rate = compartment_1 * (k1 * species_10 * species_8 - k2 * species_11)
   with k1 = 0.032, k2 = 1
   GO:0006461
13. 9: MKK-P_MKKK-P => MKK-PP + MKKK-P
   modifier: MKK-P_MKKK-P
   rate = compartment_1 * k1 * species_11
   with k1 = 15
   GO:0043241, GO:0016310
14. 10_P2: MKK-PP + P2 <=> MKK-PP_P2
   modifiers: MKK-PP, P2, MKK-PP_P2
   rate = compartment_1 * (k1 * species_2 * species_13 - k2 * species_12)
   with k1 = 0.045, k2 = 1
   GO:0006461
15. 11_P2: MKK-PP_P2 => MKK-P + P2
   modifier: MKK-PP_P2
   rate = compartment_1 * k1 * species_12
   with k1 = 0.092
   GO:0043241, GO:0016311
16. 12_P2: MKK-P + P2 <=> MKK-P_P2
   modifiers: MKK-P, P2, MKK-P_P2
   rate = compartment_1 * (k1 * species_10 * species_13 - k2 * species_14)
   with k1 = 0.01, k2 = 1
   GO:0006461
17. 13_P2: MKK-P_P2 => MKK + P2
   modifier: MKK-P_P2
   rate = compartment_1 * k1 * species_14
   with k1 = 0.086
   GO:0043241, GO:0016311
18. 14_P2: MKK_P2 <=> MKK + P2
   modifiers: MKK_P2, MKK, P2
   rate = compartment_1 * (k1 * species_15 - k2 * species_7 * species_13)
   with k1 = 0, k2 = 0
   GO:0043241
19. 1: MKKK + Sig <=> MKKK_Sig
   modifiers: MKKK, Sig, MKKK_Sig
   rate = compartment_1 * (k1 * species_16 * species_18 - k2 * species_17)
   with k1 = 0.02, k2 = 1
   GO:0006461
20. 2: MKKK_Sig => MKKK-P + Sig
   modifier: MKKK_Sig
   rate = compartment_1 * k1 * species_17
   with k1 = 1
   GO:0016310, GO:0043241
21. 3: MKKK-P + P1 <=> MKKK-P_P1
   modifiers: MKKK-P, P1, MKKK-P_P1
   rate = compartment_1 * (k1 * species_8 * species_20 - k2 * species_19)
   with k1 = 0.02, k2 = 1
   GO:0006461
22. 4: MKKK-P_P1 => MKKK + P1
   modifier: MKKK-P_P1
   rate = compartment_1 * k1 * species_19
   with k1 = 0.086
   GO:0016311, GO:0043241
23. 10_P1: MKK-PP + P1 <=> MKK-PP_P1
   modifiers: MKK-PP, P1, MKK-PP_P1
   rate = compartment_1 * (k1 * species_2 * species_20 - k2 * species_24)
   with k1 = 0.045, k2 = 1
   GO:0006461
24. 11_P1: MKK-PP_P1 => MKK-P + P1
   modifier: MKK-PP_P1
   rate = compartment_1 * k1 * species_24
   with k1 = 0.092
   GO:0043241, GO:0016311
25. 12_P1: MKK-P + P1 <=> MKK-P_P1
   modifiers: MKK-P, P1, MKK-P_P1
   rate = compartment_1 * (k1 * species_10 * species_20 - k2 * species_25)
   with k1 = 0.01, k2 = 1
   GO:0006461
26. 13_P1: MKK-P_P1 => MKK + P1
   modifier: MKK-P_P1
   rate = compartment_1 * k1 * species_25
   with k1 = 0.086
   GO:0016311, GO:0043241
27. 14_P1: MKK_P1 <=> MKK + P1
   modifiers: MKK_P1, MKK, P1
   rate = compartment_1 * (k1 * species_26 - k2 * species_7 * species_20)
   with k1 = 0, k2 = 0
   GO:0043241
28. 5: MKKK_P1 <=> MKKK + P1
   modifiers: MKKK_P1, MKKK, P1
   rate = compartment_1 * (k1 * species_27 - k2 * species_16 * species_20)
   with k1 = 0, k2 = 0
   GO:0043241

Parameters
parameter_1 (quantity_1) = 0